VIPR1-AS1 (Homo sapiens): relations recorded in Comparative Toxicogenomics Database

VIPR1-AS1 is affected by 2,3,7,8-tetrachlorodibenzodioxine [PMID 30096437].